Organism: Bacillus subtilis 168
Source: SubtiWiki functional category

Genes and their functions:
- acuA (BSU_29690): control of acsA and menE activity
   product: Gcn5-related N-acetyltransferase
   reaction: acetylates (and thereby inactivates) acsA on Lys-549 and menE on Lys-471 [PMID 40089509, 18487328, 19136592, 39422507]
- acuC (BSU_29710): control of acsA activity
   product: acsA deacetylase
   reaction: deacetylates (and thereby activates) acsA (together with srtN) [PMID 19136592]
- ribT (BSU_23240): acetylation of ribH
   product: ribH acetyltransferase
   reaction: acetylates ribH on K29 [PMID 35495702]
   localization: cytoplasm [PMID 35495702]
- rimI (BSU_05930): acetylation of S18 and EF-Tu
   product: protein N-acetyltransferase
   EC: 2.3.1.128
   reaction: acetylation of S18 and EF-Tu [PMID 35398352]
   localization: cytoplasm (according to Swiss-Prot)
- srtN (BSU_09650): control of acsA and menE activities
   product: NAD(+)-dependent deacetylase and lipoamidase
   reaction: H2O + N6-acetyl-L-lysyl-[protein] + NAD+ => 2-O-acetyl-ADP-D-ribose + L-lysyl-[protein] + nicotinamide (according to UniProt); deacetylates (and thereby activates) acsA (together with acuC) [PMID 19136592]; deacetylates (and thereby activates) menE [PMID 39422507]; removes lipoic acid from E2 subunits of ketoacid dehydrogenases and from the H protein of the glycine cleavage system [PMID 28900027]
   localization: cytoplasm (according to Swiss-Prot)
- ydgE (BSU_05600): unknown
   reaction: may acetylate HBsu on Lys-41 and Lys-86 [PMID 30808761]
   modification: can self-acetylate [PMID 30808761]
- yfmK (BSU_07440): acetylation of the histone-like protein HBsu, regulation of nucleoid compaction
   product: Nε-lysine acetyltransferase
   reaction: acetylation of HBsu on Lys-80, probably also on Lys-3, Lys-18, and Lys-41 [PMID 30808761]

The category is: Protein acetylases/ deacetylases

Parent categories: Information processing > Protein synthesis, modification and degradation > Protein modification
